Organism: Homo sapiens
Source: HPA subcellular, main location

Members (48):
AMY1A, AMY1B, AMY1C, AMY2A, AMY2B, C17orf75, C6orf132, CAND1, CHST3, CRAT, CUL5, DHX58, DNM2, FAM114A1, GALE, GALNT5, GTPBP1, HID1, HMCN1, HSPA12A, KLHL20, MEST, MFSD13A, MTOR, NAA25, NOD2, NSF, PAM, PDE4B, PEX5, PIDD1, PLXNA3, RET, RNF214, SAMD12, SCYL3, SEC14L5, SEMA3C, SORT1, SPRY1, SYTL5, TMEM74, TNFAIP2, TRAPPC3, TTPAL, UBXN6, VILL, ZDHHC21

Category: Cytosol;Golgi apparatus